Metabolic cycle of tetrahydrofolate (THF) and the one-carbon (C1) metabolic pathway
Editorial: The role of one-carbon metabolism in cancer progression, therapy, and resistance. Abhimanyu Thakur, et al. Front Oncol. 2023;13(4):1286790. PMC10552637, F1

Schematic diagram of the metabolic cycle of tetrahydrofolate (THF) and the one-carbon (C1) metabolic pathway. The representation depicts the different reactions involved in the metabolic cycle of THF and the different sources and sinks of one-carbon units. THF is a coenzyme that is involved in the transfer of one-carbon units in many metabolic reactions. The C1 metabolic pathway is responsible for the generation and utilization of one-carbon units.

Text mining of the figure suggests these Homo sapiens genes: MTHFD1, MTHFD1L, ALDH1L2, MTHFD2, SHMT2, AMT
